microRNA: mmu-miR-1952
Species: Mus musculus
Database: miRTarBase
Content: experimentally tested microRNA to target interactions; genes are those of the organism named

Weak evidence from HITS-CLIP, PMID 19536157 (1):
Coro2a

Weak evidence from HITS-CLIP, PMID 21258322 (14):
Aqp7, Atic, Celf5, Cnnm3, Dqx1, Fign, Llph, Nans, Nr2f2, Rhbdl3, Slc25a33, St3gal2, Trim2, Ubqln2

Weak evidence from HITS-CLIP, PMID 23142080 (1):
- Rwdd2b (RWD domain containing 2B)

Weak evidence from HITS-CLIP, PMID 23597149 (1):
Adm
